# aminoglycoside 2''-adenylyltransferase
KEGG ortholog K17881
Symbol: aadB
EC: 2.7.7.46

[Functional classification]
- KEGG Orthology (KO) > Brite Hierarchies > Protein families: signaling and cellular processes > Antimicrobial resistance genes
- Enzymes > 2. Transferases > 2.7  Transferring phosphorus-containing groups > 2.7.7  Nucleotidyltransferases > 2.7.7.46  gentamicin 2''-nucleotidyltransferase
- Antimicrobial resistance genes > Gene variants > Aminoglycoside resistance genes > O-Nucleotidyltransferases
- Antimicrobial resistance: KEGG signatures [br01600.html] > Signature KOs for antimicrobial resistance

[Cross-references]
- GO: 0008871

[References]
- Shaw KJ et al. Molecular genetics of aminoglycoside resistance genes and familial relationships of the aminoglycoside-modifying enzymes. Microbiol Rev 57:138-63 (1993) PMID:8385262
